AMPH: innate immunity interactions
Curated in InnateDB. Organism: Homo sapiens.

- AMPH interacts with ARL16 (physical association). two hybrid, PMID 25416956
- AMPH interacts with CCDC67 (physical association). two hybrid, PMID 25416956
- AMPH interacts with PPP3CC (physical association). two hybrid, PMID 25416956